Glucose
Rattus, Comparative Toxicogenomics Database, MeSH D005947

Glucose results in increased expression of mRNA:
- GAD1 (PMID 12150938)

Glucose affects the activity of protein:
- IPF1 (PMID 12150938)

Interactions in context:
- Glucose promotes the reaction [[IPF1 protein binds to GAD1 promoter] which results in increased expression of GAD1 mRNA] (PMID 12150938, 12150938)
